Organism: Homo sapiens

Regulation collected from pathway and interaction resources:
1. E2F4 (Transcription factor E2F4) regulates transcription of [this gene product] [HTRIdb; PMID 17531812]

Intercellular roles and location: intracellular

Target: PRDM7
Identifier: Q9NQW5
Protein name: Histone-lysine N-methyltransferase PRDM7